# Fbln1
Organism: Mus musculus
Protein name: Fibulin-1

Receptors in cell-cell communication lists:
Itgb1 (Integrin beta-1): listed by Cain 2020, CellTalkDB, ConnectomeDB2025, LIANA mouse consensus, OmniPath ligrecextra, Skelly 2018; inferred from the human pair; PMID 2527614